ModelSEED biochemistry: compounds

Type-IV-LTA (cpd36727): formula C123H223N16O84P6R3, charge 2; SMILES *O[C@@H]1[C@H](O)[C@@H](NC(C)=O)[C@@H](O[C@H]2[C@@H](O)[C@@H](COP(=O)([O-])OCC[N+](C)(C)C)O[C@@H](OC[C@H](OC(=O)[C@@H](C)[NH3+])[C@H](O)[C@@H](COP(=O)([O-])OC[C@H]3O[C@@H](O[C@H]4[C@@H]([NH3+])[C@@H](C)O[C@H](O[C@@H]5[C@H](O)[C@@H](NC(C)=O)[C@@H](O[C@H]6[C@@H](O)[C@@H](COP(=O)([O-])OCC[N+](C)(C)C)O[C@@H](OC[C@H](OC(=O)[C@@H](C)[NH3+])[C@H](O)[C@@H](COP(=O)([O-])OC[C@H]7O[C@@H](O[C@H]8[C@@H]([NH3+])[C@@H](C)O[C@@H](O[C@@H]9[C@@H](O)[C@@H](OC[C@@H](COC(*)=O)OC(*)=O)O[C@H](CO)[C@H]9O)[C@@H]8NC(C)=O)[C@H](O)[C@@H](O)[C@@H]7O)O[C@H]7O[C@H](CO)[C@H](O)[C@H](O)[C@H]7NC(C)=O)[C@@H]6NC(C)=O)O[C@@H]5COP(=O)([O-])OCC[N+](C)(C)C)[C@@H]4NC(C)=O)[C@H](O)[C@@H](O)[C@@H]3O)O[C@H]3O[C@H](CO)[C@H](O)[C@H](O)[C@H]3NC(C)=O)[C@@H]2NC(C)=O)O[C@@H]1COP(=O)([O-])OCC[N+](C)(C)C; synonyms 3-O-{{[6-O-(choline-phospho)-N-acetyl-alpha-D-galactosaminyl]-(1->3)-[6-O-(choline-phospho)-N-acetyl-beta-D-galactosaminyl]-[6-O-(phosphoribitol)]-beta-D-glucosyl-(1->3)-2-acetamido-4-amino-2,4,6-trideoxy-beta-D-galactosyl}n-(1->3)-alpha-D-glucosyl}-1,2-diacylglycerol-; [(Chol-P-GalNAc)-(Chol-P-GalNAc)-Rib-ol-P-Glc-AATGal]n-Glc-DAG; type IV lipoteichoic acid; MetaCyc Type-IV-LTA; reaction: 1,2-Diacyl-3-O-(alpha-D-glucopyranosyl)-sn-glycerol + CPD-19330 <=> H+ + Bactoprenyl diphosphate + Type-IV-LTA (rxn43553)
Egg-glycoprotein-Gp41 (cpd36729): synonyms egg glycoprotein Gp41; MetaCyc Egg-glycoprotein-Gp41; reaction: H2O + Egg-glycoprotein-Gp43 <=> Peptides-holder + Egg-glycoprotein-Gp41 (rxn43539)
GlcAXylGlcAXylRbo5Px2GalNAcGlucNAcMan6PR (cpd36732): formula C57H90N3O54P3R3, charge -5; SMILES *[NH2+][C@H](C(*)=O)[C@H](*)O[C@H]1O[C@H](COP(=O)([O-])[O-])[C@@H](O[C@@H]2O[C@H](CO)[C@@H](O)[C@H](O[C@@H]3O[C@H](CO)[C@H](O)[C@H](OP(=O)([O-])OC[C@@H](O)[C@@H](O)[C@@H](O)COP(=O)([O-])OC[C@@H](O[C@@H]4OC[C@@H](O[C@@H]5O[C@H](C(=O)[O-])[C@@H](O)[C@H](O[C@H]6OC[C@@H](O)[C@H](O[C@@H]7O[C@H](C(=O)[O-])[C@@H](O)[C@H](O)[C@H]7O)[C@H]6O)[C@H]5O)[C@H](O)[C@H]4O)[C@@H](O)[C@@H](O)CO)[C@H]3NC(C)=O)[C@H]2NC(C)=O)[C@H](O)[C@@H]1O; synonyms a 3-O-[beta-GlcA-(1->3)-alpha-Xyl-(1->3)-beta-GlcA(1->4)-beta-Xyl-(1->4)-(Rbo5P)2-3-betaGalNAc-(1->3)-betaGlucNAc-(1->4)-(P6)-O-alphaMan]-Ser/Thr-[protein]; a 3-O-beta-glucuronosyl-(1->3)-alpha-xylosyl-(1->3)-beta-glucuronosyl-(1->4)-[beta-D-xylosyl-(1->4)-(ribitol-5-phosphate)2-3-N-acetyl-beta-D-galactosaminyl-(1->3)-N-acetyl-beta-D-glucosaminyl-(1->4)-6-phospho-alpha-D-mannosyl)]-Ser/Thr-[protein]; MetaCyc GlcAXylGlcAXylRbo5Px2GalNAcGlucNAcMan6PR
11Z-icos-11-enoyl-ACPs (cpd36735): formula C31H55N2O8PRS, charge -2; SMILES *[NH2+][C@@H](COP(=O)([O-])OCC(C)(C)[C@@H](O)C(=O)NCCC(=O)NCCSC(=O)CCCCCCCCC/C=C\CCCCCCCC)C(*)=O; synonyms a gondoyl-[acp]; an (11Z)-icos-11-enoyl-[acp]; MetaCyc 11Z-icos-11-enoyl-ACPs; reaction: NAD + H+ + 11Z-icos-11-enoyl-ACPs <=> NADH + 2E-11Z-icosa-2-11-dienoyl-ACPs (rxn43706)
beta-Gal-13-beta-Gal-R (cpd36736): formula C12H21O11R, charge 0; SMILES *O[C@@H]1O[C@H](CO)[C@H](O)[C@H](O[C@@H]2O[C@H](CO)[C@H](O)[C@H](O)[C@H]2O)[C@H]1O; synonyms a type 5 histo-blood group antigen precursor disaccharide; beta-D-galactosyl-(1,3)-beta-D-galactosyl-R; betaGal-(1->3)-betaGal-R; MetaCyc beta-Gal-13-beta-Gal-R; reaction: GDP-beta-L-fucose + beta-Gal-13-beta-Gal-R <=> GDP + H+ + Type-5-H-Antigen (rxn41447)
5-ppp-Pur-mRNA (cpd36741): formula C5H8O15P4R2, charge -4; SMILES *[C@@H]1O[C@H](COP(=O)([O-])OP(=O)([O-])OP(=O)([O-])O)[C@@H](OP(*)(=O)[O-])[C@H]1O; synonyms a 5'-triphospho-purine-[mRNA]; MetaCyc 5-ppp-Pur-mRNA; reaction: H2O + 5-ppp-Pur-mRNA <=> Phosphate + H+ + CPD-8630 (rxn41052)
1-Alkyl-2-acyl-3D-galactosyl-sn-glycerol (cpd36744): formula C10H16O9R2, charge 0; SMILES *OC[C@H](CO[C@@H]1O[C@H](CO)[C@H](O)[C@H](O)[C@H]1O)OC(*)=O; synonyms 1-O-alkyl-2-O-acyl-3-O-(beta-D-galactosyl)-sn-glycerol; 1-alkyl-2-acyl-3-O-(beta-D-galactosyl)-sn-glycerol; a 1-O-alkyl-2-O-acyl-3-O-beta-D-galactosyl-sn-glycerol; a 1-O-alkyl-2-acyl-3-O-(beta-D-galactosyl)-sn-glycerol; MetaCyc 1-Alkyl-2-acyl-3D-galactosyl-sn-glycerol; ChEBI 78428; reaction: 3-phosphoadenylylsulfate + 1-Alkyl-2-acyl-3D-galactosyl-sn-glycerol <=> Adenosine 3-5-bisphosphate + H+ + Seminolipids (rxn43669)
alpha-Phycoerythrocyanins (cpd36749): formula C36H42N5O7R2S, charge -1; SMILES *[NH2+][C@@H](CSC(C)C1=C(C)C(=O)N[C@H]1Cc1[nH]c(/C=c2\[nH]c(=CC3=NC(=O)C(CC)=C3C)c(C)c2CCC(=O)[O-])c(CCC(=O)[O-])c1C)C(*)=O; MetaCyc alpha-Phycoerythrocyanins; reaction: alpha-Phycoerythrocyanins <=> (2R,3E)-phycocyanobilin (rxn46619)
PepB-Aminopeptidase-Substrates (cpd36755): formula C4H6N2O2R3, charge 1; SMILES *C(=O)[C@H](*)NC(=O)[C@H](*)[NH3+]; synonyms a PepB aminopeptidase substrate; MetaCyc PepB-Aminopeptidase-Substrates; reaction: H2O + PepB-Aminopeptidase-Substrates <=> N-Terminal amino acid + Amino-Acids-20 (rxn42870)
Methyl-Branched-Lipids (cpd36756): synonyms a methyl-branched lipid; MetaCyc Methyl-Branched-Lipids; reaction: O2 + 2 H+ + 2 Reduced-ferredoxins + Methyl-Branched-Lipids <=> H2O + 2 Oxidized-ferredoxins + Omega-Hydroxy-Me-Branched-Lipids (rxn40637)
Protein-2-amino-5-hydroxy-6-oxohexanoate (cpd36757): formula C6H10NO3R2, charge 1; SMILES *[NH2+][C@@H](CCC(=O)CO)C(*)=O; synonyms a [protein]-(S)-2-amino-5-hydroxy-6-oxohexanoate; MetaCyc Protein-2-amino-5-hydroxy-6-oxohexanoate; reaction: H2O + O2 + Protein-5-hydroxy-L-lysine <=> NH3 + H2O2 + Protein-2-amino-5-hydroxy-6-oxohexanoate (rxn45583)
L-phenylalanyl-L-lysyl-Protein (cpd36758): formula C15H24N3O2R, charge 2; SMILES *C(=O)[C@H](CCCC[NH3+])NC(=O)[C@@H]([NH3+])Cc1ccccc1; synonyms L-phenylalanyl-L-lysyl-[protein]; MetaCyc L-phenylalanyl-L-lysyl-Protein; reaction: H+ + Charged-PHE-tRNAs + Protein-N-terminal-L-Lysine <=> PHE-tRNAs + L-phenylalanyl-L-lysyl-Protein (rxn44917)
Minor-Teichoic-Bacillus-peptidoglycan (cpd36760): formula C87H141N12O66P4R, charge -6; SMILES *O[C@@H]1[C@@H](O)[C@H](O[C@H]2[C@@H](O)[C@@H](CO)O[C@@H](OP(=O)([O-])OC[C@H]3O[C@@H](O[C@H]4[C@@H](O)[C@@H](CO)O[C@@H](OP(=O)([O-])OC[C@@H](O)COP(=O)([O-])O[C@H]5[C@H](O)[C@H](NC(C)=O)[C@H](OC6[C@@H](CO)O[C@H](OP(=O)([O-])OC[C@H]7O[C@H](O)[C@H](NC(C)=O)[C@@H](O[C@H](C)C(=O)N[C@@H](C)C(=O)N[C@H](CCC(=O)N[C@@H](CCC[C@@H]([NH3+])C(=O)[O-])C(=O)N[C@H](C)C(=O)N[C@H](C)C(=O)[O-])C(=O)[O-])[C@@H]7O[C@@H]7O[C@H](CO)[C@@H](O)[C@H](O)[C@H]7NC(C)=O)[C@H](NC(C)=O)[C@H]6O)O[C@@H]5CO)[C@@H]4NC(C)=O)[C@H](O)[C@@H](O)[C@@H]3O)[C@@H]2NC(C)=O)O[C@H](CO)[C@H]1O; synonyms a peptidoglycan-minor wall teichoic acid complex (B. subtilis 168); MetaCyc Minor-Teichoic-Bacillus-peptidoglycan; reaction: H2O + GlcNAc-(1->4)-MurNAc-pentapeptide-diphosphoundecaprenol + CPD-19345 <=> 2 H+ + Bactoprenyl diphosphate + di-trans,poly-cis-Undecaprenyl phosphate + Minor-Teichoic-Bacillus-peptidoglycan (rxn46010)
Choline-trimethylamine-lyase (cpd36761): synonyms an inactive [choline trimethylamine-lyase]; MetaCyc Choline-trimethylamine-lyase; reaction: S-Adenosyl-L-methionine + Choline-trimethylamine-lyase <=> L-Methionine + 5'-Deoxyadenosine + Activated-choline-trimethylamine-lyase (rxn41048)
Soluble-Heteroglycans (cpd36765): synonyms SHG; a plant soluble heteroglycan; MetaCyc Soluble-Heteroglycans
24-246-N-linked-Glycan (cpd36767): formula C78H128N9O52R2, charge 1; SMILES *[NH2+][C@@H](CC(=O)N[C@@H]1O[C@H](CO)[C@@H](O[C@@H]2O[C@H](CO)[C@@H](O[C@@H]3O[C@H](CO[C@H]4O[C@H](CO[C@@H]5O[C@H](CO)[C@@H](O)[C@H](O)[C@H]5NC(C)=O)[C@@H](O[C@@H]5O[C@H](CO)[C@@H](O)[C@H](O)[C@H]5NC(C)=O)[C@H](O)[C@@H]4O[C@@H]4O[C@H](CO)[C@@H](O)[C@H](O)[C@H]4NC(C)=O)[C@@H](O)[C@H](O[C@H]4O[C@H](CO)[C@@H](O[C@@H]5O[C@H](CO)[C@@H](O)[C@H](O)[C@H]5NC(C)=O)[C@H](O)[C@@H]4O[C@@H]4O[C@H](CO)[C@@H](O)[C@H](O)[C@H]4NC(C)=O)[C@@H]3O)[C@H](O)[C@H]2NC(C)=O)[C@H](O)[C@H]1NC(C)=O)C(*)=O; synonyms 246,24 N-linked glycan; N(4)-{beta-D-GlcNAc-(1->2)-[beta-D-GlcNAc-(1->4)]-alpha-D-Man-(1->3)-[beta-D-GlcNAc-(1->2)-[beta-D-GlcNAc-(1->4)]-[beta-D-GlcNAc-(1->6)]-alpha-D-Man-(1->6)]-beta-D-Man-(1->4)-beta-D-GlcNAc-(1->4)-beta-D-GlcNAc}-L-Asn residue; a [(2,4),(2,4,6)]-N-linked glycan; a {beta-D-GlcNAc-(1->2)-[beta-D-GlcNAc-(1->4)]-alpha-D-Man-(1->3)-[beta-D-GlcNAc-(1->2)-[beta-D-GlcNAc-(1->4)]-[beta-D-GlcNAc-(1->6)]-alpha-D-Man-(1->6)]-beta-D-Man-(1->4)-beta-D-GlcNAc-(1->4)-beta-D-GlcNAc}-N-Asn-[protein]; MetaCyc 24-246-N-linked-Glycan; ChEBI 139513; reaction: UDP-N-acetylglucosamine + 24-26-N-linked-Glycan <=> UDP + H+ + 24-246-N-linked-Glycan (rxn43680)
CmaD-L-allo-isoleucine (cpd36769): formula C20H38N4O9PR2S, charge 1; SMILES *[NH2+][C@@H](COP(=O)([O-])OCC(C)(C)[C@@H](O)C(=O)NCCC(=O)NCCSC(=O)[C@@H]([NH3+])[C@H](C)CC)C(*)=O; synonyms L-allo-isoleucyl-[CmaD peptidyl-carrier protein]; MetaCyc CmaD-L-allo-isoleucine; reaction: CmaA-L-allo-isoleucine <=> CmaD-L-allo-isoleucine (rxn41779)
Pup-C-terminal-L-glutamine (cpd36773): formula C5H9N2O3R, charge 0; SMILES *[NH2+][C@@H](CCC(N)=O)C(=O)[O-]; synonyms C-terminal L-glutaminyl residue; a [prokaryotic ubiquitin-like protein] C-terminal L-glutamine; MetaCyc Pup-C-terminal-L-glutamine; ChEBI 88115; reaction: H2O + Pup-C-terminal-L-glutamine <=> NH3 + alpha-Aminoadipate carrier protein LysW (rxn45186)
8-methyl-3-oxononanoyl-ACP (cpd36774): formula C24H42N3O10PR2S, charge 0; SMILES *[NH2+][C@@H](COP(=O)([O-])OCC(C)(C)[C@@H](O)C(=O)NCCC(=O)NCCSC(=O)CC(=O)CCCCC(C)C)C(*)=O; synonyms an 8-methyl-3-oxononanoyl-[acp]; MetaCyc 8-methyl-3-oxononanoyl-ACP; reaction: Glycerone-phosphate + 8-methyl-3-oxononanoyl-ACP <=> ACP + 2-oxo-3-(phosphooxy)propyl 8-methyl-3-oxononanoate (rxn45070)
Difucosyl-sialyl-Lewis-X (cpd36776): formula C51H83N3O37R, charge -1; SMILES *O[C@@H]1O[C@H](CO)[C@@H](O[C@@H]2O[C@H](CO)[C@H](O)[C@H](O[C@@H]3O[C@H](CO)[C@@H](O[C@@H]4O[C@H](CO)[C@H](O)[C@H](O[C@@]5(C(=O)[O-])C[C@H](O)[C@@H](NC(C)=O)[C@H]([C@H](O)[C@H](O)CO)O5)[C@H]4O)[C@H](O[C@@H]4O[C@@H](C)[C@@H](O)[C@@H](O)[C@@H]4O)[C@H]3NC(C)=O)[C@H]2O)[C@H](O[C@@H]2O[C@@H](C)[C@@H](O)[C@@H](O)[C@@H]2O)[C@H]1NC(C)=O; synonyms NeuNAca2->3Galbetal->4[Fuca(l->3)GlcNAc]1->3Galbetal->4[Fuca(l->3)GlcNAc]-R; a difucosylated sialylated Lewis x epitope; alphaNeuNAc-(2->3)-betaGal-(1->4)-[alphaFuc-(1->3)-betaGlcNAc]-(1->3)-betaGal-(1->4)-[alphaFuc-(1->3)-betaGlcNAc]-R; MetaCyc Difucosyl-sialyl-Lewis-X; reaction: GDP-beta-L-fucose + VIM-2 <=> GDP + H+ + Difucosyl-sialyl-Lewis-X (rxn46684)
Nonadjacent-pyrimidine-dimer-in-DNA (cpd36777): synonyms a dimer of non-adjacent pyrimidine nucleosides in DNA; MetaCyc Nonadjacent-pyrimidine-dimer-in-DNA; reaction: hn + Nonadjacent-pyrimidine-dimer-in-DNA <=> 2 DNA-pyrimidines (rxn43754)
Gro-P-Teichoic-peptidoglycan (cpd36778): formula C71H117N11O51P3R, charge -4; SMILES *OC[C@H](COP(=O)([O-])OC[C@H](COP(=O)([O-])O[C@H]1[C@H](O)[C@H](NC(C)=O)[C@H](O[C@H]2[C@H](O)[C@@H](NC(C)=O)[C@@H](OP(=O)([O-])OC[C@H]3O[C@H](O)[C@H](NC(C)=O)[C@@H](O[C@H](C)C(=O)N[C@@H](C)C(=O)N[C@H](CCC(=O)N[C@@H](CCC[C@@H]([NH3+])C(=O)[O-])C(=O)N[C@H](C)C(=O)N[C@H](C)C(=O)[O-])C(=O)[O-])[C@@H]3O[C@H]3O[C@H](CO)[C@@H](O)[C@H](O)[C@H]3NC(C)=O)O[C@@H]2CO)O[C@@H]1CO)OC(=O)[C@@H](C)[NH3+])O[C@H]1O[C@H](CO)[C@@H](O)[C@H](O)[C@H]1O; synonyms a peptidoglycan-P-GlcNAc-ManNAc-P-Gro-(P-Gro)m(Glc)n; a peptidoglycan-major wall teichoic acid complex (B. subtilis 168); MetaCyc Gro-P-Teichoic-peptidoglycan; reaction: H2O + D-Alanyl-alanyl-poly(glycerolphosphate) + GlcNAc-(1->4)-MurNAc-pentapeptide-diphosphoundecaprenol <=> 2 H+ + Bactoprenyl diphosphate + di-trans,poly-cis-Undecaprenyl phosphate + Gro-P-Teichoic-peptidoglycan (rxn43297)
5-Prime-Phosphate-Terminated-RNA-DNAs (cpd36782): formula C10H14O15P3R3, charge -4; SMILES *OP(=O)([O-])O[C@H]1C[C@H](*)O[C@@H]1COP(=O)([O-])O[C@H]1[C@@H](O)[C@H](*)O[C@@H]1COP(=O)([O-])[O-]; synonyms a 5'-phospho-(ribonucleotide)-[DNA]; an RNA-DNA hybrid with 5'-terminal-phosphate; MetaCyc 5-Prime-Phosphate-Terminated-RNA-DNAs; reaction: H2O + A-5-prime-PP-5-prime-RNA-DNA <=> AMP + 2 H+ + 5-Prime-Phosphate-Terminated-RNA-DNAs (rxn42923)